Androgen‐regulated lncRNAs, SOCS2‐AS1 and POTEF‐AS1 promote prostate cancer growth
Long non‐coding RNAs and prostate cancer. Aya Misawa, et al. Cancer Sci. 2017 Nov;108(11):2107-2114. PMC5665759, Figure 3

Androgen‐regulated lncRNAs, SOCS2‐AS1 and POTEF‐AS1 promote prostate cancer growth. Androgen‐induced SOCS2‐AS1 and SOCS2 promote cell growth. Furthermore, SOCS2‐AS1 activates androgen signaling to enhance cell growth, migration and anti‐apoptosis signals, repressing genes related to the apoptosis pathway. POTEF‐AS1, represses genes related to Toll‐like receptor (TLR) signaling and apoptosis pathways, promoting cell growth and inhibiting apoptosis.

Possible Homo sapiens genes, matched automatically to the figure's text: AR, POTEF-AS1, SOCS2, POTEF, SOCS2-AS1, TNFSF10, TLR3
